Pathway: tricarboxylic acid cycle
Organism: Arabidopsis thaliana (Mouse-ear cress)

Class: Carbohydrate metabolism

Member: Succinate dehydrogenase subunit 3-1, mitochondrial, gene SDH3-1 (At5g09600), UniProt P0DKI0
  Cofactors: heme
  Location: Mitochondrion inner membrane; Single-pass membrane protein
  Function: Membrane-anchoring subunit of succinate dehydrogenase (SDH).
  Evidence for the pathway: curator inference
Member: Succinate dehydrogenase subunit 3-2, mitochondrial, gene SDH3-2 (At4g32210), UniProt P0DKI1
  Cofactors: heme
  Location: Mitochondrion inner membrane; Single-pass membrane protein
  Function: Membrane-anchoring subunit of succinate dehydrogenase (SDH).
  Evidence for the pathway: curator inference
Member: Succinate dehydrogenase subunit 4, mitochondrial, gene SDH4 (At2g46505), UniProt Q941A0
  Cofactors: heme
  Location: Mitochondrion inner membrane; Single-pass membrane protein
  Function: Membrane-anchoring subunit of succinate dehydrogenase (SDH).
  Evidence for the pathway: curator inference
Member: Succinate dehydrogenase subunit 5, mitochondrial, gene SDH5 (At1g47420), UniProt Q9SX77
  Location: Mitochondrion inner membrane; Peripheral membrane protein
  Evidence for the pathway: curator inference
Member: Succinate dehydrogenase subunit 6, mitochondrial, gene SDH6 (At1g08480), UniProt Q941A6
  Location: Mitochondrion inner membrane; Peripheral membrane protein
  Evidence for the pathway: curator inference
Member: Succinate dehydrogenase subunit 7A, mitochondrial, gene SDH7A (At3g47833), UniProt Q9C5E8
  Location: Mitochondrion inner membrane; Peripheral membrane protein
  Evidence for the pathway: curator inference
Member: Succinate dehydrogenase subunit 7B, mitochondrial, gene SDH7B (At5g62575), UniProt Q3E870
  Location: Mitochondrion inner membrane; Peripheral membrane protein
  Evidence for the pathway: curator inference
Member: Succinate dehydrogenase subunit 8, mitochondrial, gene SDH8 (At2g46390), UniProt Q9SKE0
  Location: Mitochondrion inner membrane; Peripheral membrane protein
  Evidence for the pathway: curator inference

Sub-pathway: isocitrate from oxaloacetate
Step 1 of 2: Citrate synthase 1, peroxisomal, gene CSY1 (At3g58740), UniProt Q9LXS7, EC 2.3.3.16
  oxaloacetate + acetyl-CoA + H2O = citrate + CoA + H(+) [RHEA:16845]
  Location: Peroxisome
Step 1 of 2: Citrate synthase 2, peroxisomal, gene CSY2 (At3g58750), UniProt Q9LXS6, EC 2.3.3.16
  oxaloacetate + acetyl-CoA + H2O = citrate + CoA + H(+) [RHEA:16845]
  Location: Peroxisome
  Function: Peroxisomal citrate synthase required for the fatty acid respiration in seedlings, citrate being exported from peroxisomes into mitochondria during respiration of triacylglycerol (TAG). Indeed, complete respiration requires the transfer of carbon in the form of citrate from the peroxisome to the mitochondria.
Step 1 of 2: Citrate synthase 3, peroxisomal, gene CSY3 (At2g42790), UniProt Q9SJH7, EC 2.3.3.16
  oxaloacetate + acetyl-CoA + H2O = citrate + CoA + H(+) [RHEA:16845]
  Location: Peroxisome
  Function: Peroxisomal citrate synthase required for the fatty acid respiration in seedlings, citrate being exported from peroxisomes into mitochondria during respiration of triacylglycerol (TAG). Indeed, complete respiration requires the transfer of carbon in the form of citrate from the peroxisome to the mitochondria.
Step 1 of 2: Citrate synthase 4, mitochondrial, gene CSY4 (At2g44350), UniProt P20115, EC 2.3.3.16
  oxaloacetate + acetyl-CoA + H2O = citrate + CoA + H(+) [RHEA:16845]
  Location: Mitochondrion matrix
Step 1 of 2: Citrate synthase 5, mitochondrial, gene CSY5 (At3g60100), UniProt Q9M1D3, EC 2.3.3.16
  oxaloacetate + acetyl-CoA + H2O = citrate + CoA + H(+) [RHEA:16845]
  Location: Mitochondrion matrix
Step 2 of 2: Aconitate hydratase 1, gene ACO1 (At4g35830), UniProt Q42560, EC 4.2.1.3
  citrate = D-threo-isocitrate [RHEA:10336]
  Cofactors: [4Fe-4S] cluster
  Location: Cytoplasm. Mitochondrion
  Evidence for the pathway: by similarity
Step 2 of 2: Aconitate hydratase 2, mitochondrial, gene ACO2 (At4g26970), UniProt Q94A28, EC 4.2.1.3
  citrate = D-threo-isocitrate [RHEA:10336]
  Cofactors: [4Fe-4S] cluster
  Location: Mitochondrion
  Function: Catalyzes the isomerization of citrate to isocitrate via cis-aconitate. Contributes to oxidative stress tolerance (PubMed:17013749). Involved in acetate assimilation (PubMed:25061985).
  Evidence for the pathway: by similarity
Step 2 of 2: Aconitate hydratase 3, mitochondrial, gene ACO3 (At2g05710), UniProt Q9SIB9, EC 4.2.1.3
  citrate = D-threo-isocitrate [RHEA:10336]
  Cofactors: [4Fe-4S] cluster
  Location: Mitochondrion. Cytoplasm
  Function: Catalyzes the isomerization of citrate to isocitrate via cis-aconitate. Contributes to oxidative stress tolerance (PubMed:17013749). Modulates cytosolic citrate metabolism during lipid mobilization. Required during seedling growth (PubMed:25061985).
  Evidence for the pathway: by similarity

Sub-pathway: succinate from succinyl-CoA (ligase route)
Step 1 of 1: Succinate--CoA ligase [ADP-forming] subunit beta, mitochondrial, gene At2g20420, UniProt O82662, EC 6.2.1.5
  succinate + ATP + CoA = succinyl-CoA + ADP + phosphate [RHEA:17661]
  Cofactors: Mg(2+)
  Location: Mitochondrion
  Function: Succinyl-CoA synthetase functions in the citric acid cycle (TCA), coupling the hydrolysis of succinyl-CoA to the synthesis of ATP and thus represents the only step of substrate-level phosphorylation in the TCA. The beta subunit provides nucleotide specificity of the enzyme and binds the substrate succinate, while the binding sites for coenzyme A and phosphate are found in the alpha subunit.
  Evidence for the pathway: by sequence model
Step 1 of 1: Succinate--CoA ligase [ADP-forming] subunit alpha-1, mitochondrial, gene At5g08300, UniProt P68209, EC 6.2.1.5
  succinate + ATP + CoA = succinyl-CoA + ADP + phosphate [RHEA:17661]
  Location: Mitochondrion
  Evidence for the pathway: by sequence model
Step 1 of 1: Succinate--CoA ligase [ADP-forming] subunit alpha-2, mitochondrial, gene At5g23250, UniProt Q8LAD2, EC 6.2.1.5
  succinate + ATP + CoA = succinyl-CoA + ADP + phosphate [RHEA:17661]
  Location: Mitochondrion
  Function: Succinyl-CoA synthetase functions in the citric acid cycle (TCA), coupling the hydrolysis of succinyl-CoA to the synthesis of ATP and thus represents the only step of substrate-level phosphorylation in the TCA. The alpha subunit of the enzyme binds the substrates coenzyme A and phosphate, while succinate binding and nucleotide specificity is provided by the beta subunit.
  Evidence for the pathway: by sequence model

Sub-pathway: fumarate from succinate (eukaryal route)
Step 1 of 1: Succinate dehydrogenase [ubiquinone] flavoprotein subunit 1, mitochondrial, gene SDH1-1 (At5g66760), UniProt O82663, EC 1.3.5.1
  a quinone + succinate = fumarate + a quinol [RHEA:40523]
  Cofactors: FAD
  Location: Mitochondrion inner membrane; Peripheral membrane protein; Matrix side
  Function: Flavoprotein (FP) subunit of succinate dehydrogenase (SDH) that is involved in complex II of the mitochondrial electron transport chain and is responsible for transferring electrons from succinate to ubiquinone (coenzyme Q).
  Evidence for the pathway: by similarity
Step 1 of 1: Succinate dehydrogenase [ubiquinone] flavoprotein subunit 2, mitochondrial, gene SDH1-2 (At2g18450), UniProt Q9ZPX5, EC 1.3.5.1
  a quinone + succinate = fumarate + a quinol [RHEA:40523]
  Cofactors: FAD
  Location: Mitochondrion inner membrane; Peripheral membrane protein; Matrix side
  Evidence for the pathway: by similarity
Step 1 of 1: Succinate dehydrogenase [ubiquinone] iron-sulfur subunit 1, mitochondrial, gene SDH2-1 (At3g27380), UniProt Q8LBZ7, EC 1.3.5.1
  a quinone + succinate = fumarate + a quinol [RHEA:40523]
  Cofactors: [2Fe-2S] cluster, [3Fe-4S] cluster, [4Fe-4S] cluster
  Location: Mitochondrion inner membrane; Peripheral membrane protein; Matrix side
  Function: Iron-sulfur protein (IP) subunit of succinate dehydrogenase (SDH) that is involved in complex II of the mitochondrial electron transport chain and is responsible for transferring electrons from succinate to ubiquinone (coenzyme Q).
  Evidence for the pathway: curator inference
Step 1 of 1: Succinate dehydrogenase [ubiquinone] iron-sulfur subunit 2, mitochondrial, gene SDH2-2 (At5g40650), UniProt Q8LB02, EC 1.3.5.1
  a quinone + succinate = fumarate + a quinol [RHEA:40523]
  Cofactors: [2Fe-2S] cluster, [3Fe-4S] cluster, [4Fe-4S] cluster
  Location: Mitochondrion inner membrane; Peripheral membrane protein; Matrix side
  Function: Iron-sulfur protein (IP) subunit of succinate dehydrogenase (SDH) that is involved in complex II of the mitochondrial electron transport chain and is responsible for transferring electrons from succinate to ubiquinone (coenzyme Q).
  Evidence for the pathway: curator inference
Step 1 of 1: Succinate dehydrogenase [ubiquinone] iron-sulfur subunit 3, mitochondrial, gene SDH2-3 (At5g65165), UniProt Q9FJP9, EC 1.3.5.1
  a quinone + succinate = fumarate + a quinol [RHEA:40523]
  Cofactors: [2Fe-2S] cluster, [3Fe-4S] cluster, [4Fe-4S] cluster
  Location: Mitochondrion inner membrane; Peripheral membrane protein; Matrix side
  Evidence for the pathway: curator inference

Sub-pathway: (S)-malate from fumarate
Step 1 of 1: Fumarate hydratase 1, mitochondrial, gene FUM1 (At2g47510), UniProt P93033, EC 4.2.1.2
  (S)-malate <=> fumarate + H2O [RHEA:12460] PMID:29688630
  Regulation: Fumarate hydratase activity (fumarate to L-malate) is strongly inhibited by phosphoenolpyruvate, citrate, oxaloacetate, ATP and ADP (PubMed:29688630). Malate dehydratase activity (malate to fumarate) is activated by oxaloacetate, pyruvate, Asn and Gln (PubMed:29688630). Malate dehydratase activity (malate to fumarate) is inhibited by citrate, succinate, ADP, ATP, glucose-6P and phosphoenolpyruvate (PubMed:29688630).
  Location: Mitochondrion
  Evidence for the pathway: by similarity
